Chrna10 (MGI:MGI:3609260)
GO-CAM causal activity model. Organism: Mus musculus.

Annotated activities:
- Chrna10 has acetylcholine-gated monoatomic cation-selective channel activity [PMID 18077337]
- Chrna10 acts causally upstream of or within positive regulation of cytosolic calcium ion concentration [GO_REF:0000008]
- Chrna10 acts causally upstream of or within detection of mechanical stimulus involved in sensory perception of sound [PMID 18077337]
- Chrna10 acts causally upstream of or within synaptic transmission, cholinergic [PMID 18077337]
- Chrna10 acts causally upstream of or within inner ear morphogenesis [PMID 18077337]
- Chrna10 has protein binding; input Psap; occurs in cochlear outer hair cell [PMID 17167097]